Target: NUSAP1
Organism: Homo sapiens
Identifier: Q9BXS6
Protein name: Nucleolar and spindle-associated protein 1

Regulation collected from pathway and interaction resources:
1. ATM (Serine-protein kinase ATM) acts on NUSAP1 [HPRD, PhosphoSite, REACH, SPIKE, Sparser, iPTMnet, phosphoELM; PMID 21130744, 21963094, 17525332]
2. AURKA (Aurora kinase A) acts on NUSAP1 [PhosphoSite, iPTMnet; PMID 21072059]
3. CDK1 (Cyclin-dependent kinase 1) inhibits NUSAP1 [HPRD, PhosphoSite, SIGNOR, iPTMnet, phosphoELM; PMID 22101338]
4. Signalling regulators without a cited paper, each acts on NUSAP1: AURKB [HPRD, PhosphoSite, iPTMnet, phosphoELM]
5. Signalling regulators without a cited paper, each activates NUSAP1: CDK6 [PhosphoNetworks, Wang]
6. E2F1 (Transcription factor E2F1) induces transcription of NUSAP1 [ENCODE-proximal, ExTRI, NTNU.Curated; PMID 22349817]
7. E2F4 (Transcription factor E2F4) induces transcription of NUSAP1 [DoRothEA-A, ENCODE-proximal, HTRI, HTRIdb, PAZAR, ReMap, DoRothEA confidence A; PMID 11799066]
8. FOXP3 (Forkhead box protein P3) regulates transcription of NUSAP1 [HTRIdb; PMID 20554955]
9. Phosphorylation at Ser124 by ATM [HPRD, PhosphoSite, REACH, Sparser, phosphoELM; PMID 21130744, 21963094]
10. Phosphorylation at Ser240 by AURKA [PhosphoSite]; AURKB [HPRD, PhosphoSite, phosphoELM]
11. Phosphorylation at Thr300 by CDK1 [PhosphoSite, SIGNOR; PMID 22101338]
12. Phosphorylation at Thr338 by CDK1 [HPRD, PhosphoSite, SIGNOR, phosphoELM; PMID 22101338]
13. Binding partners, no direction known: APP [HINT, InnateDB; PMID 21244100, 21832049]

Intercellular roles and location: intracellular